A mathematical model

Component O2
  values: O2 = 5.33e-06 molar
  d(O2)/dtime = -v1 - v5 + v7 - v11 + v13 - v13_back
Component O2_radical
  values: O2_radical = 2.6e-08 molar
  d(O2_radical)/dtime = v5 - v6 - 2 * v7
Component NADH
  values: NADH = 9.5e-07 molar
  d(NADH)/dtime = -v1 + v12 - v14
Component NAD
  values: NAD = 0.000558 molar
  d(NAD)/dtime = v1 + v5 + v8 + v10
Component NAD_radical
  values: NAD_radical = 5e-10 molar
  d(NAD_radical)/dtime = (-2) * v9 - v5 - v8 - v10 + v14
Component NAD2
  values: NAD2 = 1.2e-07 molar
  d(NAD2)/dtime = v9
Component H2O2
  values: H2O2 = 1.3e-08 molar
  d(H2O2)/dtime = v1 - v2 - v7
Component Per3
  values: Per3 = 5.9e-08 molar
  d(Per3)/dtime = -v2 + v4 - v6 - v10
Component Per2
  values: Per2 = 1e-10 molar
  d(Per2)/dtime = -v11 + v10
Component coI
  values: coI = 8.9e-10 molar
  d(coI)/dtime = v2 - v3 + v8
Component coII
  values: coII = 2.6e-08 molar
  d(coII)/dtime = v3 - v4
Component coIII
  values: coIII = 1.31e-06 molar
  d(coIII)/dtime = v6 - v8 + v11
Component Ar_radical
  values: Ar_radical = 1.2e-07 molar
  d(Ar_radical)/dtime = v3 + v4 - v14
Component ArH
  values: ArH = 0.00029988 molar
  d(ArH)/dtime = -v3 - v4 + v14
Component v1
  values: k1 = 3 second order rate constant
  v1 = k1 * NADH * O2
Component v2
  values: k2 = 1.8e+07 second order rate constant
  v2 = k2 * H2O2 * Per3
Component v3
  values: k3 = 150000 second order rate constant
  v3 = k3 * coI * ArH
Component v4
  values: k4 = 5200 second order rate constant
  v4 = k4 * coII * ArH
Component v5
  values: k5 = 2e+07 second order rate constant
  v5 = k5 * NAD_radical * O2
Component v6
  values: k6 = 1.7e+07 second order rate constant
  v6 = k6 * O2_radical * Per3
Component v7
  values: k7 = 2e+07 second order rate constant
  v7 = k7 * O2_radical^2
Component v8
  values: k8 = 4e+07 second order rate constant
  v8 = k8 * coIII * NAD_radical
Component v9
  values: k9 = 6e+07 second order rate constant
  v9 = k9 * NAD_radical^2
Component v10
  values: k10 = 1.8e+06 second order rate constant
  v10 = k10 * Per3 * NAD_radical
Component v11
  values: k11 = 100000 second order rate constant
  v11 = k11 * Per2 * O2
Component v12
  values: k12 = 8e-08 flux
  v12 = k12
Component v13
  values: O2eq = 1.2e-05 molar, k13 = 0.006 first order rate constant
  v13 = k13 * O2eq
Component v13_back
  values: k13_ = 0.006 first order rate constant
  v13_back = k13_ * O2
Component v14
  values: k14 = 700000 second order rate constant
  v14 = k14 * Ar_radical * NADH

This is Mechanism of Protection of Peroxidase Activity by Oscillatory Dynamics (CellML model, repository ModelEngineering/ExplorerSB).

Publication: PMID 12823550

This model runs in COR and OpenCell and the units are consistent throughout. At present it does not reproduce the published results, although the equations are a faithful match to the paper. Oscillatory behavior is seen in the published figures but cannot be reproduced in CellML, and is probably a result of an additional equation describing oxygen fluctuations. However, when run to steady state the state variables are close to published steady state values.
ABSTRACT: The peroxidase-oxidase reaction is known to involve reactive oxygen species as intermediates. These intermediates inactivate many types of biomolecules, including peroxidase itself. Previously, we have shown that oscillatory dynamics in the peroxidase-oxidase reaction seem to protect the enzyme from inactivation. It was suggested that this is due to a lower average concentration of reactive oxygen species in the oscillatory state compared to the steady state. Here, we studied the peroxidase-oxidase reaction with either 4-hydroxybenzoic acid or melatonin as cofactors. We show that the protective effect of oscillatory dynamics is present in both cases. We also found that the enzyme degradation depends on the concentration of the cofactor and on the pH of the reaction mixture. We simulated the oscillatory behaviour, including the oscillation/steady state bistability observed experimentally, using a detailed reaction scheme. The computational results confirm the hypothesis that protection is due to lower average concentrations of superoxide radical during oscillations. They also show that the shape of the oscillations changes with increasing cofactor concentration resulting in a further decrease in the average concentration of radicals. We therefore hypothesize that the protective effect of oscillatory dynamics is a general effect in this system.
The original paper reference is cited below:
Mechanism of protection of peroxidase activity by oscillatory dynamics, Lars F. Olsen, Marcus J. B. Hauser and Ursula Kummer, 2003, European Journal of Biochemistry, 270, 2796-2804. PubMed ID: 12823550